# Cob(I)alamin <=> Cob(II)alamin
KEGG reaction R00099

## Equation
Cob(I)alamin <=> Cob(II)alamin

## Compounds
Cob(II)alamin (C00541, C62H88CoN13O14P)
Cob(I)alamin (C00853, C62H89CoN13O14P)

## Substrate-product pairs
Cob(II)alamin / Cob(I)alamin (RC01010)

## Pathways
Porphyrin metabolism (map00860)
Metabolic pathways (map01100)

## Comment
unclear reaction

## Cross-references
RHEA: 17484
